# GNB/GNG
Type: complex
Organism: Homo sapiens
Identifier: SIGNOR-C202
Members: GNG2, GNB1

Curated causal relations that act on it:
- GABA-B receptor (complex: GABBR2, GABBR1) up-regulates the activity of GNB/GNG (complex) by binding.
  Evidence (PMID 20655485; Homo sapiens, neuron): The main G b/g-dependent effectors of presynaptic GABAB receptors are P/Q-and N-type voltage-dependent Ca2+ channels. GABAB receptors inhibit these Ca2+ channels at excitatory and inhibitory terminals, thereby restricting neurotransmitter release.
- GPCR (protein family) up-regulates the activity of GNB/GNG (complex) by binding.
  Evidence (PMID 23994464; Homo sapiens): Instead, our current understanding is that the majority of GPCR signal transduction in neutrophils occurs through the G gamma/beta subunit. G-protein-coupled receptors in neutrophils primarily signal through the Gβγ heterodimer, activating two parallel pathways through PLCβ2/3 and PI3Kγ.
- GNB1 (Guanine nucleotide-binding protein G(I)/G(S)/G(T) subunit beta-1) is a component of GNB/GNG (complex).
  Evidence (PMID 23994464; Homo sapiens): Instead, our current understanding is that the majority of GPCR signal transduction in neutrophils occurs through the Gβγ subunit
- GNG2 (Guanine nucleotide-binding protein G(I)/G(S)/G(O) subunit gamma-2) is a component of GNB/GNG (complex).
  Evidence (PMID 23994464; Homo sapiens): Instead, our current understanding is that the majority of GPCR signal transduction in neutrophils occurs through the Gβγ subunit